Pathway figure: Distribution of Actinidia ESTs in the flavonoid biosynthetic pathway
Paper: Analysis of expressed sequence tags from Actinidia: applications of a cross species EST database for gene discovery in the areas of flavor, health, color and ripening. Ross N Crowhurst, et al. BMC Genomics. 2008;9:351-351. PMC2515324, F8

Caption: Distribution of Actinidia ESTs in the flavonoid biosynthetic pathway. Previously published sequences in GenBank belonging to the flavonoid biosynthetic pathway [] were used to identify genes in the Actinidia EST database using BLAST searches. Enzyme names are followed in brackets by the number of ESTs in different families of genes encoding these enzymes. See text for abbreviations.
